Metabolic Pathway of Cardiospecific Troponins: From Fundamental Aspects to Diagnostic Role (Comprehensive Review)
Metabolic Pathway of Cardiospecific Troponins: From Fundamental Aspects to Diagnostic Role (Comprehensive Review) . Aleksey M. Chaulin. Front Mol Biosci. 2022;9:841277. PMC9062030, F2

Metabolic pathway of cardiospecific Tns.
